# Rcas_2304 regulon

Organism: Roseiflexus castenholzii DSM 13941
Source: RegPrecise 3
Regulator type: Transcription factor
Size: 3 genes in 1 operons
Method: comparative genomics reconstruction; positions are relative to the first gene's start codon

Regulated operons:
Operon Rcas_2304-Rcas_2303-Rcas_2302
  Site: AGAAATTATAAAAATTTCC at -71 (score 6.6)
  Rcas_2304: Transcriptional regulator, GntR family
  Rcas_2303: Putative branched-chain amino acid transporter substrate-binding protein
  Rcas_2302: High-affinity branched-chain amino acid transport system permease protein LivH (TC 3.A.1.4.1)

Biological process: Amino acid utilization
Regulator family: GntR/Others
Regulator locus tag: Rcas_2304
Regulog: Rcas_2304 - Chloroflexia
